Text mining of the figure suggests these Homo sapiens genes: TAP2, LCK, ORAI1, CD8A, ZAP70, AIRE, CD4, RAG2, RFXANK, ADA, IL2RG, ELL, ICOS, BLNK, CD19, CD40, UNG, CD36, RFXAP, BTK

Caption: Pathway enrichment analysis of genes with eQTL associations with identified disease-associated SNPs. (A) Enriched pathways of genes with eQTL associations with identified disease-associated SNPs. The ‘primary immunodeficiency pathway (hsa05340)’ was enriched from the Kyoto Encyclopedia of Genes and Genomes () and is illustrated. Genes whose expression were quantitatively associated with the identified disease-associating SNPs are highlighted in red. Cell developmental stages are annotated using green boxes. HSC, hematopoietic stem cell; DP, CD4+CD8+; NK, natural killer; eQTL, expression quantitative trait loci.
Paper: Genetic interactions between ANLN and KDR are prognostic for breast cancer survival. Xiaofeng Dai, et al. Oncol Rep. 2019 Dec;42(6):2255-2266. PMC6826306, F6
Pathway figure: Pathway enrichment analysis of genes with eQTL associations with identified disease-associated SNPs
